Gldn (MGI:MGI:2388361)
GO-CAM causal activity model. Organism: Mus musculus.

Annotated activities:
- Gldn acts causally upstream of or within microvillus organization (occurs in myelinating Schwann cell; occurs in sciatic nerve) [PMID 20188654]
- Gldn acts causally upstream of or within clustering of voltage-gated sodium channels (occurs in sciatic nerve) [PMID 20188654]
- Gldn has protein binding involved in heterotypic cell-cell adhesion; occurs in sciatic nerve [PMID 20188654]
Other statements:
- Gldn (located in extracellular region) [PMID 17293346]
- Gldn (located in plasma membrane) [PMID 17293346]